Ortholog: SH2 domain-containing protein 5
KEGG ortholog K23701
Symbol: SH2D5

Functional classification
KEGG Orthology (KO) > Brite Hierarchies > Protein families: signaling and cellular processes > Domain-containing proteins not elsewhere classified
Domain-containing proteins not elsewhere classified > Src homology (SH) domain-containing proteins > Other SH2 and SH3-containing proteins

Genes in model organisms
Homo sapiens (human): SH2D5
Mus musculus (house mouse): Sh2d5
Rattus norvegicus (rat): Sh2d5
Danio rerio (zebrafish): sh2d5

References
Gray EJ et al. Src homology 2 domain containing protein 5 (SH2D5) binds the breakpoint cluster region protein, BCR, and regulates levels of Rac1-GTP. J Biol Chem 289:35397-408 (2014) PMID:25331951
